MNXR120156: reaction in the MetaNetX namespace

Reaction: ellagic acid (MNXM17482) + 2 H2O (WATER) = 2 H(+) (MNXM1) + 4,4',5,5',6,6'-hexahydroxydiphenate (MNXM36017)
Mass and charge balanced.
Compounds:
- ellagic acid (MNXM17482; chebi:4775), C14H6O8, charge 0, SMILES O=C1OC2=C3C(=CC(O)=C2O)C(=O)OC2=C3C1=CC(O)=C2O
- H2O (WATER; mnx:WATER), H2O, charge 0, SMILES [H]O[H]
- H(+) (MNXM1; mnx:PROTON), H, charge 1, SMILES [H+]
- 4,4',5,5',6,6'-hexahydroxydiphenate (MNXM36017; chebi:234445), C14H8O10, charge -2, SMILES O=C([O-])C1=CC(O)=C(O)C(O)=C1C1=C(C(=O)[O-])C=C(O)C(O)=C1O

The same reaction in each source database:
- MetaCyc RXN-16520: hexahydroxydiphenic acid + 2 H+ => ellagic acid + 2 H2O
- ModelSEED rxn46023: 3,4,5,3',4',5'-hexahydroxydiphenate = 2 H2O + Ellagic acid
